Heparin Drug Metabolism Action Pathway (SMP0143530, PW145198)

Organism: Homo sapiens
Category: Metabolite Pathway / Drug Action

Compounds and other labels in the diagram
Heparin